Pathway figure: Progress in heterologous biosynthesis of forskolin
Paper: Progress in heterologous biosynthesis of forskolin. Haiyan Ju, et al. J Ind Microbiol Biotechnol. 2021 Feb;48(1-2):kuab009. PMC9113163, F2

Caption: MEP and MVA pathways. (a) Related enzymes in the MEP pathway and MVA pathway. AACT, acetoacetyl CoA thiolase gene; HMGS, HMG-CoA synthase gene; HMGR, HMG-CoA reductase gene; MK, mevalonate kinase gene; PMK, phosphomevalonate kinase gene; MDC, 5-pyrophosphate methyl hydrovalerate decarboxylase gene; DXS, deoxyxylulose-5-phosphate synthase gene; DXR, deoxyxylulose-5-phosphate isomerase gene; MCT, 2-C-methyl-d-erythritol-4-cytidine monophosphate acyltransferase gene; CMK, 4-(5′-cytidine pyrophosphate)-2-C-methyl erythritol kinase gene; MDS, 2-C-methyl-erythritol-2,4-cyclic pyrophosphate synthetase gene; HDS, (E)-4-hydroxy-3-methylbutane-2-enyl diphosphate synthase gene; HDR, (E)-4-hydroxy-3-methylbutan-2-enyl diphosphate reductase gene. (b) Enzymes in the synthesis pathway of terpenoids. IDI, isoprene pyrophosphate isomerase; GPPS, geranyl diphosphate synthase gene; FPPS, farnesyl diphosphate synthase gene; GGPPS, geranylgeranyl diphosphate synthase gene; SS, squalene synthase.
